Atp2b1 (MGI:MGI:104653)
Organism: Mus musculus
Type: Gene Ontology causal activity model

Annotated activities:
- Atp2b1 acts causally upstream of or within calcium ion transport [author statement supported by traceable reference: PMID 12660151]
- Atp2b1 has protein binding; input Atp2a2 [physical interaction: PMID 16352659]
- Atp2b1 has protein binding; input Itpr3 [physical interaction: PMID 16352659]
Other statements:
- Atp2b1 (located in plasma membrane) [author statement supported by traceable reference: PMID 12660151]